Organism: Homo sapiens
Source: HumanCyc 17.1

Reaction steps:
1. dihydroxyacetone phosphate + NAD(P)H + H+ => NAD(P)+ + sn-glycerol-3-phosphate (EC 1.1.1.94)
   enzyme: mitochondrial glycerol-3-phosphate dehydrogenase subunit, encoded by GPD2
   enzyme: glycerol 3 phosphate dehydrogenase mitochondrial precursor, gene not recorded
2. a long-chain acyl-CoA + sn-glycerol-3-phosphate => a 1-acyl-sn-glycerol-3-phosphate + coenzyme A (EC 2.3.1.15)
   enzyme: glycerol 3 phosphate acyltransferase mitochondrial precursor, gene not recorded
   enzyme: Glycerol-3-phosphate acyltransferase 3, encoded by GPAT3
   enzyme: Glycerol-3-phosphate acyltransferase 1, mitochondrial, encoded by GPAM; located in membrane
   enzyme: Glycerol-3-phosphate acyltransferase 2, mitochondrial, encoded by GPAT2
   enzyme: Glycerol-3-phosphate acyltransferase 4, encoded by GPAT4
   enzyme: mitochondrial glycerol 3-phosphate acyltransferase, encoded by GPAM. Note: The enzyme appears to be important in triglyceride biosynthesis in several tissues. The HS04350 gene has been cloned and overexpressed in membranes from HEK293 cells [PMID 18238778]. The enzyme was active against both saturated and unsaturated long-chain fatty acyl-CoAs, and activity was sensitive to N-ethylmaleimide, a sulfhydryl-modifying reagent. In addition, membranes of mammary epithelial cells from HS04350-deficient mice exhibited markedly reduced GPAT activity compared with membranes from wild-type mice [PMID 18238778].
3. a 1-acyl-sn-glycerol-3-phosphate + a long-chain acyl-CoA => coenzyme A + a 1,2-diacyl-sn-glycerol-3-phosphate (EC 2.3.1.51)
   enzyme: 1-acylglycerol-3-phosphate O-acyltransferase ABHD5, encoded by ABHD5
   enzyme: 1-acyl-sn-glycerol-3-phosphate acyltransferase beta, encoded by AGPAT2; located in membrane. Note: 1-acyl-sn-glycerol-3-phosphate acyltransferases catalyzes the conversion of lysophosphatidate (LPA) compounds to phosphatidate (PA) compouds. LPA and PA are two types of phospholipids that are involved in signal transduction and in lipid biosynthesis in cells. Humans have at least five isoforms of the enzyme, encoded by HS09762, HS09990, HS08470, HS00452 and HS08034. Although they catalyze the same biochemical reaction, they differ in their relative function, tissue expression and regulation. The human HS09762 and HS09990 have been studied in some detail. In mice. mAGPAT1 and mAGPAT3 were ubiquitously expressed in most tissues, whereas mAGPAT2, mAGPAT4 and mAGPAT5 were expressed in a tissue-specific manner [PMID 15367102]. 1-acyl-sn-glycerol-3-phosphate acyltransferase beta is differentially expressed, with the highest level found in heart and liver, and negligible level in brain and placenta [PMID 11487472]. The HS09990 gene has been cloned and sequenced multiple times [PMID 9242711, 9291118, 9212163]. The gene was expressed in E. coli and mammalian cell lines, and successfully complemented a EG11377 mutation [PMID 9212163]. Defects in AGPAT2 are the cause of congenital generalized lipodystrophy type 1 [PMID 11967537].
   enzyme: Lysocardiolipin acyltransferase 1, encoded by LCLAT1
   enzyme: 1-acyl-sn-glycerol-3-phosphate acyltransferase delta, encoded by AGPAT4. Note: 1-acyl-sn-glycerol-3-phosphate acyltransferases catalyzes the conversion of lysophosphatidate (LPA) compounds to phosphatidate (PA) compouds. LPA and PA are two types of phospholipids that are involved in signal transduction and in lipid biosynthesis in cells. Humans have at least five isoforms of the enzyme, encoded by HS09762, HS09990, HS08470, HS00452 and HS08034. Although they catalyze the same biochemical reaction, they differ in their relative function, tissue expression and regulation. The human HS09762 and HS09990 have been studied in some detail. In mice mAGPAT1 and mAGPAT3 were ubiquitously expressed in most tissues, whereas mAGPAT2, mAGPAT4 and mAGPAT5 were expressed in a tissue-specific manner [PMID 15367102].
   enzyme: 1-acyl-sn-glycerol-3-phosphate acyltransferase alpha, encoded by AGPAT1; located in endoplasmic reticulum membrane. Note: 1-acyl-sn-glycerol-3-phosphate acyltransferases catalyzes the conversion of lysophosphatidate (LPA) compounds to phosphatidate (PA) compouds. LPA and PA are two types of phospholipids that are involved in signal transduction and in lipid biosynthesis in cells. Humans have at least five isoforms of the enzyme, encoded by HS09762, HS09990, HS08470, HS00452 and HS08034. Although they catalyze the same biochemical reaction, they differ in their relative function, tissue expression and regulation. The human HS09762 and HS09990 have been studied in some detail. In mice. mAGPAT1 and mAGPAT3 were ubiquitously expressed in most tissues, whereas mAGPAT2, mAGPAT4 and mAGPAT5 were expressed in a tissue-specific manner [PMID 15367102]. The HS09762 gene, encoding the 1-acyl-sn-glycerol-3-phosphate acyltransferase alpha enzyme, is located in the class III region of the human major histocompatibility complex [PMID 9461603]. Alternative splicing results in two transcript variants encoding the same protein. The HS09762 gene has been cloned and sequenced multiple times [PMID 9212163, 9291118]. The enzyme has been expressed in the baculovirus system and in mammalian cells. In addition, cell extracts from insect cells overexpressing the gene were analyzed using different acyl acceptors and acyl donors as substrates [PMID 9461603]. The enzyme is localized to the endoplasmic reticulum membrane [PMID 9461603]. The gene was also expressed in E. coli and complemented a EG11377 defficiency [PMID 9212163, 9291118]. 1-acyl-sn-glycerol-3-phosphate acyltransferase alpha mRNA is uniformly expressed throughout most tissues, with the highest level found in skeletal muscle [PMID 11487472].
   enzyme: Lysophosphatidylcholine acyltransferase 4, encoded by LPCAT4
   enzyme: Lysophospholipid acyltransferase 5, encoded by LPCAT3
   enzyme: Lysophospholipid acyltransferase 7, encoded by MBOAT7
   enzyme: 1-acyl-sn-glycerol-3-phosphate acyltransferase gamma, encoded by AGPAT3. Note: 1-acyl-sn-glycerol-3-phosphate acyltransferases catalyzes the conversion of lysophosphatidate (LPA) compounds to phosphatidate (PA) compouds. LPA and PA are two types of phospholipids that are involved in signal transduction and in lipid biosynthesis in cells. Humans have at least five isoforms of the enzyme, encoded by HS09762, HS09990, HS08470, HS00452 and HS08034. Although they catalyze the same biochemical reaction, they differ in their relative function, tissue expression and regulation. The human HS09762 and HS09990 have been studied in some detail. In mice. mAGPAT1 and mAGPAT3 were ubiquitously expressed in most tissues, whereas mAGPAT2, mAGPAT4 and mAGPAT5 were expressed in a tissue-specific manner [PMID 15367102]. 1-acyl-sn-glycerol-3-phosphate acyltransferase gamma is involved in metabolism of plasma lipoproteins including cholesterol. It has a region of low similarity to a region of S. cerevisiae Slc1p, a fatty acyltransferase.
   enzyme: Lysophospholipid acyltransferase 1, encoded by MBOAT1
   enzyme: 1-acyl-sn-glycerol-3-phosphate acyltransferase epsilon, encoded by AGPAT5; located in membrane. Note: 1-acyl-sn-glycerol-3-phosphate acyltransferases catalyzes the conversion of lysophosphatidate (LPA) compounds to phosphatidate (PA) compouds. LPA and PA are two types of phospholipids that are involved in signal transduction and in lipid biosynthesis in cells. Humans have at least five isoforms of the enzyme, encoded by HS09762, HS09990, HS08470, HS00452 and HS08034. Although they catalyze the same biochemical reaction, they differ in their relative function, tissue expression and regulation. The human HS09762 and HS09990 have been studied in some detail. In mice. mAGPAT1 and mAGPAT3 were ubiquitously expressed in most tissues, whereas mAGPAT2, mAGPAT4 and mAGPAT5 were expressed in a tissue-specific manner [PMID 15367102]. The human HS08034, on the other hand, was expressed ubiquitously in most tissues [PMID 16620771].
   enzyme: Lysophospholipid acyltransferase 2, encoded by MBOAT2
4. H+ + CTP + a 1,2-diacyl-sn-glycerol-3-phosphate => diphosphate + a CDP-diacylglycerol (EC 2.7.7.41)
   enzyme: phosphatidate cytidylyltransferase, encoded by CDS1; located in membrane; evidence: experimental, PMID 9115637
   enzyme: phosphatidate cytidylyltransferase, encoded by CDS2; located in mitochondrial inner membrane; evidence: experimental, PMID 9889000. Note: Comment from LocusLink [PMID 11125071]: Summary: Breakdown products of phosphoinositides are ubiquitous second messengers that function downstream of many G protein-coupled receptors and tyrosine kinases regulating cell growth, calcium metabolism, and protein kinase C activity. This gene encodes an enzyme which regulates the amount of phosphatidylinositol available for signaling by catalyzing the conversion of phosphatidic acid to CDP-diacylglycerol. This enzyme is an integral membrane protein localized to two subcellular domains, the matrix side of the inner mitochondrial membrane where it is thought to be involved in the synthesis of phosphatidylglycerol and cardiolipin and the cytoplasmic side of the endoplasmic reticulum where it functions in phosphatidylinositol biosynthesis. Two genes encoding this enzyme have been identified in humans, one mapping to human chromosome 4q21 and a second to 20p13.

Genes (22): GPD2, GPAT3, GPAM, GPAT2, GPAT4, ABHD5, AGPAT2, LCLAT1, AGPAT4, AGPAT1, LPCAT4, LPCAT3, MBOAT7, AGPAT3, MBOAT1, AGPAT5, MBOAT2, CDS1, CDS2, LPCAT1, LPCAT2, TAMM41

The pathway described above is: CDP-diacylglycerol biosynthesis I

Identifier: PWY-5667
Synonyms: CDP-diacylglycerol biosynthesis
Pathway class: CDP-diacylglycerol Biosynthesis
Evidence: computational, experimental

Summary:
General Background Phospholipids are important membrane components. Most of the phospholipids belong to the category of phosphoglycerides. The simplest phosphoglycerides, which are known as phosphatidates, are composed of a glycerol molecule attached to two fatty acids and one phosphate group. The carboxyl group of each fatty acid is esterified to the hydroxyl groups on carbon-1 and carbon-2 of the glycerol molecule, while the phosphate group is attached to carbon-3 by an ester link. Phosphatidates are precursors for many phosphoglycerides including a phosphatidylinositol, a phosphatidylserine, a phosphatidylethanolamine, and a cardiolipin. As part of the synthesis of phosphoglycerides, either the phosphatidate or the modifying compound need to be activated by CTP. In some cases, the modifying compound is activated, as in the case of choline and ethanolamine, which form CDP-choline and CDP-ethanolamine, respectively. However, in the case of other compounds, such as L-serine and myo-inositol, the phosphatidate is activated first, forming a CDP-diacylglycerol, which then reacts with the modifying compound to form the phosphoglyceride. About This Pathway This pathway describes the biosynthesis of a CDP-diacylglycerol. In this pathway the production of the intermediate a 2-lysophosphatidate is catalyzed by the membrane-bound enzyme glycerol-3-phosphate acyltransferase.
